Complex: Nav1.8 voltage-gated sodium channel complex, SCN1B-SCN2B variant
Organism: Homo sapiens
Complex Portal accession: CPX-8681
Assembly: Heterotrimer

Voltage-gated sodium (Nav) channel required for the initiation and transmission of electrical impulses and carries Na+ inward across an excitable membrane. SCN10A channels are found primarily in the central nervous system.

Properties: The heterotrimeric channel consists of a single pore-forming alpha subunit, a non-covalently linked beta1 or beta3 subunit, and a covalently disulfide-linked beta2 or beta4 subunit. The alpha-subunit has 24 transmembrane segments organized into four domains, each of which contains 6 segments (S1−S6). The first four segments (S1−S4) of each domain form the voltage-sensor domain, and S5, S6 and the pore-loop between them form the central pore through which Na+ ions travel down their electrochemical gradient..The intracellular ends of the four pore-lining S6 helices form an activation gate at the intracellular surface of the membrane whilst the loop connecting domains III and IV forms an inactivation gate.

Gene Ontology: voltage-gated sodium channel complex (GO:0001518); membrane depolarization during action potential (GO:0086010); voltage-gated sodium channel activity (GO:0005248)

Components:
SCN2B (Sodium channel regulatory subunit beta-2, UniProt O60939), 1 copy
SCN1B (Sodium channel regulatory subunit beta-1, UniProt Q07699), 1 copy
SCN10A (Sodium channel protein type 10 subunit alpha, UniProt Q9Y5Y9), 1 copy

Disease: Any familial episodic pain syndrome in which the cause of the disease is a mutation in the SCN10A gene [MONDO:0014246].
Rhea reactions: RHEA:34963
Reactome: R-HSA-443632
Evidence: biological system reconstruction evidence based on paralogy evidence used in manual assertion (ECO:0005546)
References: PMID 22473783, PMID 22992729